Pathway: pentose and glucuronate interconversion
Organism: Mus musculus (Mouse)

Class: Carbohydrate metabolism

Member: FGGY carbohydrate kinase domain-containing protein, gene Fggy, UniProt A2AJL3, EC 2.7.1.47
  D-ribulose + ATP => D-ribulose 5-phosphate + ADP + H(+) [RHEA:17601]
  Evidence for the pathway: by similarity
